SFT1 (SGD:S000002101)
GO-CAM causal activity model. Organism: Saccharomyces cerevisiae S288C.

Annotated activities:
- SFT1 has SNAP receptor activity [direct assay: PMID 11959998]
- SFT1 acts in intra-Golgi vesicle-mediated transport [mutant phenotype: PMID 7596416]
- SFT1 acts in vesicle fusion [direct assay: PMID 11959998]
Other statements:
- SFT1 (located in Golgi trans cisterna) [direct assay: PMID 7596416]
- SFT1 (part of SNARE complex) [direct assay: PMID 11959998]